Curated chemical-gene interactions, Comparative Toxicogenomics Database (part 98 of 110)
Organism: Homo sapiens

- [NOG protein co-treated with Valproic Acid co-treated with the compound co-treated with 4-(5-benzo(1,3)dioxol-5-yl-4-pyridin-2-yl-1H-imidazol-2-yl)benzamide] results in decreased expression of SCAI mRNA (PMID 27188386)
- [NOG protein co-treated with Valproic Acid co-treated with the compound co-treated with 4-(5-benzo(1,3)dioxol-5-yl-4-pyridin-2-yl-1H-imidazol-2-yl)benzamide] results in decreased expression of SCARA3 mRNA (PMID 27188386)
- [NOG protein co-treated with Valproic Acid co-treated with the compound co-treated with 4-(5-benzo(1,3)dioxol-5-yl-4-pyridin-2-yl-1H-imidazol-2-yl)benzamide] results in decreased expression of SCCPDH mRNA (PMID 27188386)
- [NOG protein co-treated with Valproic Acid co-treated with the compound co-treated with 4-(5-benzo(1,3)dioxol-5-yl-4-pyridin-2-yl-1H-imidazol-2-yl)benzamide] results in decreased expression of SCOC-AS1 mRNA (PMID 27188386)
- [NOG protein co-treated with Valproic Acid co-treated with the compound co-treated with 4-(5-benzo(1,3)dioxol-5-yl-4-pyridin-2-yl-1H-imidazol-2-yl)benzamide] results in decreased expression of SCUBE2 mRNA (PMID 27188386)
- [NOG protein co-treated with Valproic Acid co-treated with the compound co-treated with 4-(5-benzo(1,3)dioxol-5-yl-4-pyridin-2-yl-1H-imidazol-2-yl)benzamide] results in decreased expression of SCUBE3 mRNA (PMID 27188386)
- [NOG protein co-treated with Valproic Acid co-treated with the compound co-treated with 4-(5-benzo(1,3)dioxol-5-yl-4-pyridin-2-yl-1H-imidazol-2-yl)benzamide] results in decreased expression of SCYL1 mRNA (PMID 27188386)
- [NOG protein co-treated with Valproic Acid co-treated with the compound co-treated with 4-(5-benzo(1,3)dioxol-5-yl-4-pyridin-2-yl-1H-imidazol-2-yl)benzamide] results in decreased expression of SDCBP2-AS1 mRNA (PMID 27188386)
- [NOG protein co-treated with Valproic Acid co-treated with the compound co-treated with 4-(5-benzo(1,3)dioxol-5-yl-4-pyridin-2-yl-1H-imidazol-2-yl)benzamide] results in decreased expression of SDHAF4 mRNA (PMID 27188386)
- [NOG protein co-treated with Valproic Acid co-treated with the compound co-treated with 4-(5-benzo(1,3)dioxol-5-yl-4-pyridin-2-yl-1H-imidazol-2-yl)benzamide] results in decreased expression of SDK2 mRNA (PMID 27188386)
- [NOG protein co-treated with Valproic Acid co-treated with the compound co-treated with 4-(5-benzo(1,3)dioxol-5-yl-4-pyridin-2-yl-1H-imidazol-2-yl)benzamide] results in decreased expression of SDSL mRNA (PMID 27188386)
- [NOG protein co-treated with Valproic Acid co-treated with the compound co-treated with 4-(5-benzo(1,3)dioxol-5-yl-4-pyridin-2-yl-1H-imidazol-2-yl)benzamide] results in decreased expression of SEC14L2 mRNA (PMID 27188386)
- [NOG protein co-treated with Valproic Acid co-treated with the compound co-treated with 4-(5-benzo(1,3)dioxol-5-yl-4-pyridin-2-yl-1H-imidazol-2-yl)benzamide] results in decreased expression of SEC24B-AS1 mRNA (PMID 27188386)
- [NOG protein co-treated with Valproic Acid co-treated with the compound co-treated with 4-(5-benzo(1,3)dioxol-5-yl-4-pyridin-2-yl-1H-imidazol-2-yl)benzamide] results in decreased expression of SEC61A2 mRNA (PMID 27188386)
- [NOG protein co-treated with Valproic Acid co-treated with the compound co-treated with 4-(5-benzo(1,3)dioxol-5-yl-4-pyridin-2-yl-1H-imidazol-2-yl)benzamide] results in decreased expression of SEMA3A mRNA (PMID 27188386)
- [NOG protein co-treated with Valproic Acid co-treated with the compound co-treated with 4-(5-benzo(1,3)dioxol-5-yl-4-pyridin-2-yl-1H-imidazol-2-yl)benzamide] results in decreased expression of SEMA3G mRNA (PMID 27188386)
- [NOG protein co-treated with Valproic Acid co-treated with the compound co-treated with 4-(5-benzo(1,3)dioxol-5-yl-4-pyridin-2-yl-1H-imidazol-2-yl)benzamide] results in decreased expression of SENP6 mRNA (PMID 27188386)
- [NOG protein co-treated with Valproic Acid co-treated with the compound co-treated with 4-(5-benzo(1,3)dioxol-5-yl-4-pyridin-2-yl-1H-imidazol-2-yl)benzamide] results in decreased expression of SENP8 mRNA (PMID 27188386)
- [NOG protein co-treated with Valproic Acid co-treated with the compound co-treated with 4-(5-benzo(1,3)dioxol-5-yl-4-pyridin-2-yl-1H-imidazol-2-yl)benzamide] results in decreased expression of SEPTIN7P2 mRNA (PMID 27188386)
- [NOG protein co-treated with Valproic Acid co-treated with the compound co-treated with 4-(5-benzo(1,3)dioxol-5-yl-4-pyridin-2-yl-1H-imidazol-2-yl)benzamide] results in decreased expression of SERF1A mRNA (PMID 27188386)
- [NOG protein co-treated with Valproic Acid co-treated with the compound co-treated with 4-(5-benzo(1,3)dioxol-5-yl-4-pyridin-2-yl-1H-imidazol-2-yl)benzamide] results in decreased expression of SERF2 mRNA (PMID 27188386)
- [NOG protein co-treated with Valproic Acid co-treated with the compound co-treated with 4-(5-benzo(1,3)dioxol-5-yl-4-pyridin-2-yl-1H-imidazol-2-yl)benzamide] results in decreased expression of SERINC5 mRNA (PMID 27188386)
- [NOG protein co-treated with Valproic Acid co-treated with the compound co-treated with 4-(5-benzo(1,3)dioxol-5-yl-4-pyridin-2-yl-1H-imidazol-2-yl)benzamide] results in decreased expression of SERPINB1 mRNA (PMID 27188386)
- [NOG protein co-treated with Valproic Acid co-treated with the compound co-treated with 4-(5-benzo(1,3)dioxol-5-yl-4-pyridin-2-yl-1H-imidazol-2-yl)benzamide] results in decreased expression of SERPINF1 mRNA (PMID 27188386)
- [NOG protein co-treated with Valproic Acid co-treated with the compound co-treated with 4-(5-benzo(1,3)dioxol-5-yl-4-pyridin-2-yl-1H-imidazol-2-yl)benzamide] results in decreased expression of SERPING1 mRNA (PMID 27188386)
- [NOG protein co-treated with Valproic Acid co-treated with the compound co-treated with 4-(5-benzo(1,3)dioxol-5-yl-4-pyridin-2-yl-1H-imidazol-2-yl)benzamide] results in decreased expression of SERPINH1 mRNA (PMID 27188386)
- [NOG protein co-treated with Valproic Acid co-treated with the compound co-treated with 4-(5-benzo(1,3)dioxol-5-yl-4-pyridin-2-yl-1H-imidazol-2-yl)benzamide] results in decreased expression of SESN3 mRNA (PMID 27188386)
- [NOG protein co-treated with Valproic Acid co-treated with the compound co-treated with 4-(5-benzo(1,3)dioxol-5-yl-4-pyridin-2-yl-1H-imidazol-2-yl)benzamide] results in decreased expression of SETDB1 mRNA (PMID 27188386)
- [NOG protein co-treated with Valproic Acid co-treated with the compound co-treated with 4-(5-benzo(1,3)dioxol-5-yl-4-pyridin-2-yl-1H-imidazol-2-yl)benzamide] results in decreased expression of SFPQ mRNA (PMID 27188386)
- [NOG protein co-treated with Valproic Acid co-treated with the compound co-treated with 4-(5-benzo(1,3)dioxol-5-yl-4-pyridin-2-yl-1H-imidazol-2-yl)benzamide] results in decreased expression of SFRP1 mRNA (PMID 27188386)
- [NOG protein co-treated with Valproic Acid co-treated with the compound co-treated with 4-(5-benzo(1,3)dioxol-5-yl-4-pyridin-2-yl-1H-imidazol-2-yl)benzamide] results in decreased expression of SFRP2 mRNA (PMID 27188386)
- [NOG protein co-treated with Valproic Acid co-treated with the compound co-treated with 4-(5-benzo(1,3)dioxol-5-yl-4-pyridin-2-yl-1H-imidazol-2-yl)benzamide] results in decreased expression of SGCB mRNA (PMID 27188386)
- [NOG protein co-treated with Valproic Acid co-treated with the compound co-treated with 4-(5-benzo(1,3)dioxol-5-yl-4-pyridin-2-yl-1H-imidazol-2-yl)benzamide] results in decreased expression of SGK2 mRNA (PMID 27188386)
- [NOG protein co-treated with Valproic Acid co-treated with the compound co-treated with 4-(5-benzo(1,3)dioxol-5-yl-4-pyridin-2-yl-1H-imidazol-2-yl)benzamide] results in decreased expression of SGPL1 mRNA (PMID 27188386)
- [NOG protein co-treated with Valproic Acid co-treated with the compound co-treated with 4-(5-benzo(1,3)dioxol-5-yl-4-pyridin-2-yl-1H-imidazol-2-yl)benzamide] results in decreased expression of SH3BP2 mRNA (PMID 27188386)
- [NOG protein co-treated with Valproic Acid co-treated with the compound co-treated with 4-(5-benzo(1,3)dioxol-5-yl-4-pyridin-2-yl-1H-imidazol-2-yl)benzamide] results in decreased expression of SHANK3 mRNA (PMID 27188386)
- [NOG protein co-treated with Valproic Acid co-treated with the compound co-treated with 4-(5-benzo(1,3)dioxol-5-yl-4-pyridin-2-yl-1H-imidazol-2-yl)benzamide] results in decreased expression of SHC4 mRNA (PMID 27188386)
- [NOG protein co-treated with Valproic Acid co-treated with the compound co-treated with 4-(5-benzo(1,3)dioxol-5-yl-4-pyridin-2-yl-1H-imidazol-2-yl)benzamide] results in decreased expression of SHISA2 mRNA (PMID 27188386)
- [NOG protein co-treated with Valproic Acid co-treated with the compound co-treated with 4-(5-benzo(1,3)dioxol-5-yl-4-pyridin-2-yl-1H-imidazol-2-yl)benzamide] results in decreased expression of SHISAL1 mRNA (PMID 27188386)
- [NOG protein co-treated with Valproic Acid co-treated with the compound co-treated with 4-(5-benzo(1,3)dioxol-5-yl-4-pyridin-2-yl-1H-imidazol-2-yl)benzamide] results in decreased expression of SHLD1 mRNA (PMID 27188386)
- [NOG protein co-treated with Valproic Acid co-treated with the compound co-treated with 4-(5-benzo(1,3)dioxol-5-yl-4-pyridin-2-yl-1H-imidazol-2-yl)benzamide] results in decreased expression of SIK3 mRNA (PMID 27188386)
- [NOG protein co-treated with Valproic Acid co-treated with the compound co-treated with 4-(5-benzo(1,3)dioxol-5-yl-4-pyridin-2-yl-1H-imidazol-2-yl)benzamide] results in decreased expression of SIM2 mRNA (PMID 27188386)
- [NOG protein co-treated with Valproic Acid co-treated with the compound co-treated with 4-(5-benzo(1,3)dioxol-5-yl-4-pyridin-2-yl-1H-imidazol-2-yl)benzamide] results in decreased expression of SINHCAF mRNA (PMID 27188386)
- [NOG protein co-treated with Valproic Acid co-treated with the compound co-treated with 4-(5-benzo(1,3)dioxol-5-yl-4-pyridin-2-yl-1H-imidazol-2-yl)benzamide] results in decreased expression of SIPA1L1 mRNA (PMID 27188386)
- [NOG protein co-treated with Valproic Acid co-treated with the compound co-treated with 4-(5-benzo(1,3)dioxol-5-yl-4-pyridin-2-yl-1H-imidazol-2-yl)benzamide] results in decreased expression of SIPA1L3 mRNA (PMID 27188386)
- [NOG protein co-treated with Valproic Acid co-treated with the compound co-treated with 4-(5-benzo(1,3)dioxol-5-yl-4-pyridin-2-yl-1H-imidazol-2-yl)benzamide] results in decreased expression of SIX3-AS1 mRNA (PMID 27188386)
- [NOG protein co-treated with Valproic Acid co-treated with the compound co-treated with 4-(5-benzo(1,3)dioxol-5-yl-4-pyridin-2-yl-1H-imidazol-2-yl)benzamide] results in decreased expression of SIX3 mRNA (PMID 27188386)
- [NOG protein co-treated with Valproic Acid co-treated with the compound co-treated with 4-(5-benzo(1,3)dioxol-5-yl-4-pyridin-2-yl-1H-imidazol-2-yl)benzamide] results in decreased expression of SIX5 mRNA (PMID 27188386)
- [NOG protein co-treated with Valproic Acid co-treated with the compound co-treated with 4-(5-benzo(1,3)dioxol-5-yl-4-pyridin-2-yl-1H-imidazol-2-yl)benzamide] results in decreased expression of SKIDA1 mRNA (PMID 27188386)
- [NOG protein co-treated with Valproic Acid co-treated with the compound co-treated with 4-(5-benzo(1,3)dioxol-5-yl-4-pyridin-2-yl-1H-imidazol-2-yl)benzamide] results in decreased expression of SKP2 mRNA (PMID 27188386)
- [NOG protein co-treated with Valproic Acid co-treated with the compound co-treated with 4-(5-benzo(1,3)dioxol-5-yl-4-pyridin-2-yl-1H-imidazol-2-yl)benzamide] results in decreased expression of SLAIN2 mRNA (PMID 27188386)
- [NOG protein co-treated with Valproic Acid co-treated with the compound co-treated with 4-(5-benzo(1,3)dioxol-5-yl-4-pyridin-2-yl-1H-imidazol-2-yl)benzamide] results in decreased expression of SLC11A2 mRNA (PMID 27188386)
- [NOG protein co-treated with Valproic Acid co-treated with the compound co-treated with 4-(5-benzo(1,3)dioxol-5-yl-4-pyridin-2-yl-1H-imidazol-2-yl)benzamide] results in decreased expression of SLC12A7 mRNA (PMID 27188386)
- [NOG protein co-treated with Valproic Acid co-treated with the compound co-treated with 4-(5-benzo(1,3)dioxol-5-yl-4-pyridin-2-yl-1H-imidazol-2-yl)benzamide] results in decreased expression of SLC16A5 mRNA (PMID 27188386)
- [NOG protein co-treated with Valproic Acid co-treated with the compound co-treated with 4-(5-benzo(1,3)dioxol-5-yl-4-pyridin-2-yl-1H-imidazol-2-yl)benzamide] results in decreased expression of SLC1A6 mRNA (PMID 27188386)
- [NOG protein co-treated with Valproic Acid co-treated with the compound co-treated with 4-(5-benzo(1,3)dioxol-5-yl-4-pyridin-2-yl-1H-imidazol-2-yl)benzamide] results in decreased expression of SLC25A21 mRNA (PMID 27188386)
- [NOG protein co-treated with Valproic Acid co-treated with the compound co-treated with 4-(5-benzo(1,3)dioxol-5-yl-4-pyridin-2-yl-1H-imidazol-2-yl)benzamide] results in decreased expression of SLC25A27 mRNA (PMID 27188386)
- [NOG protein co-treated with Valproic Acid co-treated with the compound co-treated with 4-(5-benzo(1,3)dioxol-5-yl-4-pyridin-2-yl-1H-imidazol-2-yl)benzamide] results in decreased expression of SLC25A29 mRNA (PMID 27188386)
- [NOG protein co-treated with Valproic Acid co-treated with the compound co-treated with 4-(5-benzo(1,3)dioxol-5-yl-4-pyridin-2-yl-1H-imidazol-2-yl)benzamide] results in decreased expression of SLC25A4 mRNA (PMID 27188386)
- [NOG protein co-treated with Valproic Acid co-treated with the compound co-treated with 4-(5-benzo(1,3)dioxol-5-yl-4-pyridin-2-yl-1H-imidazol-2-yl)benzamide] results in decreased expression of SLC25A53 mRNA (PMID 27188386)
- [NOG protein co-treated with Valproic Acid co-treated with the compound co-treated with 4-(5-benzo(1,3)dioxol-5-yl-4-pyridin-2-yl-1H-imidazol-2-yl)benzamide] results in decreased expression of SLC29A1 mRNA (PMID 27188386)
- [NOG protein co-treated with Valproic Acid co-treated with the compound co-treated with 4-(5-benzo(1,3)dioxol-5-yl-4-pyridin-2-yl-1H-imidazol-2-yl)benzamide] results in decreased expression of SLC35E2A mRNA (PMID 27188386)
- [NOG protein co-treated with Valproic Acid co-treated with the compound co-treated with 4-(5-benzo(1,3)dioxol-5-yl-4-pyridin-2-yl-1H-imidazol-2-yl)benzamide] results in decreased expression of SLC35E2B mRNA (PMID 27188386)
- [NOG protein co-treated with Valproic Acid co-treated with the compound co-treated with 4-(5-benzo(1,3)dioxol-5-yl-4-pyridin-2-yl-1H-imidazol-2-yl)benzamide] results in decreased expression of SLC35G1 mRNA (PMID 27188386)
- [NOG protein co-treated with Valproic Acid co-treated with the compound co-treated with 4-(5-benzo(1,3)dioxol-5-yl-4-pyridin-2-yl-1H-imidazol-2-yl)benzamide] results in decreased expression of SLC39A6 mRNA (PMID 27188386)
- [NOG protein co-treated with Valproic Acid co-treated with the compound co-treated with 4-(5-benzo(1,3)dioxol-5-yl-4-pyridin-2-yl-1H-imidazol-2-yl)benzamide] results in decreased expression of SLC6A16 mRNA (PMID 27188386)
- [NOG protein co-treated with Valproic Acid co-treated with the compound co-treated with 4-(5-benzo(1,3)dioxol-5-yl-4-pyridin-2-yl-1H-imidazol-2-yl)benzamide] results in decreased expression of SLC6A8 mRNA (PMID 27188386)
- [NOG protein co-treated with Valproic Acid co-treated with the compound co-treated with 4-(5-benzo(1,3)dioxol-5-yl-4-pyridin-2-yl-1H-imidazol-2-yl)benzamide] results in decreased expression of SLC7A8 mRNA (PMID 27188386)
- [NOG protein co-treated with Valproic Acid co-treated with the compound co-treated with 4-(5-benzo(1,3)dioxol-5-yl-4-pyridin-2-yl-1H-imidazol-2-yl)benzamide] results in decreased expression of SLC9A3-OT1 mRNA (PMID 27188386)
- [NOG protein co-treated with Valproic Acid co-treated with the compound co-treated with 4-(5-benzo(1,3)dioxol-5-yl-4-pyridin-2-yl-1H-imidazol-2-yl)benzamide] results in decreased expression of SLC9B2 mRNA (PMID 27188386)
- [NOG protein co-treated with Valproic Acid co-treated with the compound co-treated with 4-(5-benzo(1,3)dioxol-5-yl-4-pyridin-2-yl-1H-imidazol-2-yl)benzamide] results in decreased expression of SMAD2 mRNA (PMID 27188386)
- [NOG protein co-treated with Valproic Acid co-treated with the compound co-treated with 4-(5-benzo(1,3)dioxol-5-yl-4-pyridin-2-yl-1H-imidazol-2-yl)benzamide] results in decreased expression of SMAD4 mRNA (PMID 27188386)
- [NOG protein co-treated with Valproic Acid co-treated with the compound co-treated with 4-(5-benzo(1,3)dioxol-5-yl-4-pyridin-2-yl-1H-imidazol-2-yl)benzamide] results in decreased expression of SMAD9 mRNA (PMID 27188386)
- [NOG protein co-treated with Valproic Acid co-treated with the compound co-treated with 4-(5-benzo(1,3)dioxol-5-yl-4-pyridin-2-yl-1H-imidazol-2-yl)benzamide] results in decreased expression of SMIM14 mRNA (PMID 27188386)
- [NOG protein co-treated with Valproic Acid co-treated with the compound co-treated with 4-(5-benzo(1,3)dioxol-5-yl-4-pyridin-2-yl-1H-imidazol-2-yl)benzamide] results in decreased expression of SMIM7 mRNA (PMID 27188386)
- [NOG protein co-treated with Valproic Acid co-treated with the compound co-treated with 4-(5-benzo(1,3)dioxol-5-yl-4-pyridin-2-yl-1H-imidazol-2-yl)benzamide] results in decreased expression of SMOC1 mRNA (PMID 27188386)
- [NOG protein co-treated with Valproic Acid co-treated with the compound co-treated with 4-(5-benzo(1,3)dioxol-5-yl-4-pyridin-2-yl-1H-imidazol-2-yl)benzamide] results in decreased expression of SMO mRNA (PMID 27188386)
- [NOG protein co-treated with Valproic Acid co-treated with the compound co-treated with 4-(5-benzo(1,3)dioxol-5-yl-4-pyridin-2-yl-1H-imidazol-2-yl)benzamide] results in decreased expression of SNAPC3 mRNA (PMID 27188386)
- [NOG protein co-treated with Valproic Acid co-treated with the compound co-treated with 4-(5-benzo(1,3)dioxol-5-yl-4-pyridin-2-yl-1H-imidazol-2-yl)benzamide] results in decreased expression of SNTB2 mRNA (PMID 27188386)
- [NOG protein co-treated with Valproic Acid co-treated with the compound co-treated with 4-(5-benzo(1,3)dioxol-5-yl-4-pyridin-2-yl-1H-imidazol-2-yl)benzamide] results in decreased expression of SNX25 mRNA (PMID 27188386)
- [NOG protein co-treated with Valproic Acid co-treated with the compound co-treated with 4-(5-benzo(1,3)dioxol-5-yl-4-pyridin-2-yl-1H-imidazol-2-yl)benzamide] results in decreased expression of SNX33 mRNA (PMID 27188386)
- [NOG protein co-treated with Valproic Acid co-treated with the compound co-treated with 4-(5-benzo(1,3)dioxol-5-yl-4-pyridin-2-yl-1H-imidazol-2-yl)benzamide] results in decreased expression of SOCS3 mRNA (PMID 27188386)
- [NOG protein co-treated with Valproic Acid co-treated with the compound co-treated with 4-(5-benzo(1,3)dioxol-5-yl-4-pyridin-2-yl-1H-imidazol-2-yl)benzamide] results in decreased expression of SORCS2 mRNA (PMID 27188386)
- [NOG protein co-treated with Valproic Acid co-treated with the compound co-treated with 4-(5-benzo(1,3)dioxol-5-yl-4-pyridin-2-yl-1H-imidazol-2-yl)benzamide] results in decreased expression of SORD mRNA (PMID 27188386)
- [NOG protein co-treated with Valproic Acid co-treated with the compound co-treated with 4-(5-benzo(1,3)dioxol-5-yl-4-pyridin-2-yl-1H-imidazol-2-yl)benzamide] results in decreased expression of SOX11 mRNA (PMID 27188386)
- [NOG protein co-treated with Valproic Acid co-treated with the compound co-treated with 4-(5-benzo(1,3)dioxol-5-yl-4-pyridin-2-yl-1H-imidazol-2-yl)benzamide] results in decreased expression of SOX12 mRNA (PMID 27188386)
- [NOG protein co-treated with Valproic Acid co-treated with the compound co-treated with 4-(5-benzo(1,3)dioxol-5-yl-4-pyridin-2-yl-1H-imidazol-2-yl)benzamide] results in decreased expression of SOX2 mRNA (PMID 27188386)
- [NOG protein co-treated with Valproic Acid co-treated with the compound co-treated with 4-(5-benzo(1,3)dioxol-5-yl-4-pyridin-2-yl-1H-imidazol-2-yl)benzamide] results in decreased expression of SOX2-OT mRNA (PMID 27188386)
- [NOG protein co-treated with Valproic Acid co-treated with the compound co-treated with 4-(5-benzo(1,3)dioxol-5-yl-4-pyridin-2-yl-1H-imidazol-2-yl)benzamide] results in decreased expression of SOX3 mRNA (PMID 27188386)
- [NOG protein co-treated with Valproic Acid co-treated with the compound co-treated with 4-(5-benzo(1,3)dioxol-5-yl-4-pyridin-2-yl-1H-imidazol-2-yl)benzamide] results in decreased expression of SOX4 mRNA (PMID 27188386)
- [NOG protein co-treated with Valproic Acid co-treated with the compound co-treated with 4-(5-benzo(1,3)dioxol-5-yl-4-pyridin-2-yl-1H-imidazol-2-yl)benzamide] results in decreased expression of SP8 mRNA (PMID 27188386)
- [NOG protein co-treated with Valproic Acid co-treated with the compound co-treated with 4-(5-benzo(1,3)dioxol-5-yl-4-pyridin-2-yl-1H-imidazol-2-yl)benzamide] results in decreased expression of SPAG9 mRNA (PMID 27188386)
- [NOG protein co-treated with Valproic Acid co-treated with the compound co-treated with 4-(5-benzo(1,3)dioxol-5-yl-4-pyridin-2-yl-1H-imidazol-2-yl)benzamide] results in decreased expression of SPAST mRNA (PMID 27188386)
- [NOG protein co-treated with Valproic Acid co-treated with the compound co-treated with 4-(5-benzo(1,3)dioxol-5-yl-4-pyridin-2-yl-1H-imidazol-2-yl)benzamide] results in decreased expression of SPATA18 mRNA (PMID 27188386)
- [NOG protein co-treated with Valproic Acid co-treated with the compound co-treated with 4-(5-benzo(1,3)dioxol-5-yl-4-pyridin-2-yl-1H-imidazol-2-yl)benzamide] results in decreased expression of SPATA6 mRNA (PMID 27188386)
- [NOG protein co-treated with Valproic Acid co-treated with the compound co-treated with 4-(5-benzo(1,3)dioxol-5-yl-4-pyridin-2-yl-1H-imidazol-2-yl)benzamide] results in decreased expression of SPIN3 mRNA (PMID 27188386)
- [NOG protein co-treated with Valproic Acid co-treated with the compound co-treated with 4-(5-benzo(1,3)dioxol-5-yl-4-pyridin-2-yl-1H-imidazol-2-yl)benzamide] results in decreased expression of SPON1 mRNA (PMID 27188386)
- [NOG protein co-treated with Valproic Acid co-treated with the compound co-treated with 4-(5-benzo(1,3)dioxol-5-yl-4-pyridin-2-yl-1H-imidazol-2-yl)benzamide] results in decreased expression of SPON2 mRNA (PMID 27188386)
- [NOG protein co-treated with Valproic Acid co-treated with the compound co-treated with 4-(5-benzo(1,3)dioxol-5-yl-4-pyridin-2-yl-1H-imidazol-2-yl)benzamide] results in decreased expression of SPOUT1 mRNA (PMID 27188386)
- [NOG protein co-treated with Valproic Acid co-treated with the compound co-treated with 4-(5-benzo(1,3)dioxol-5-yl-4-pyridin-2-yl-1H-imidazol-2-yl)benzamide] results in decreased expression of SPRED1 mRNA (PMID 27188386)
- [NOG protein co-treated with Valproic Acid co-treated with the compound co-treated with 4-(5-benzo(1,3)dioxol-5-yl-4-pyridin-2-yl-1H-imidazol-2-yl)benzamide] results in decreased expression of SPRY1 mRNA (PMID 27188386)
- [NOG protein co-treated with Valproic Acid co-treated with the compound co-treated with 4-(5-benzo(1,3)dioxol-5-yl-4-pyridin-2-yl-1H-imidazol-2-yl)benzamide] results in decreased expression of SQLE mRNA (PMID 27188386)
- [NOG protein co-treated with Valproic Acid co-treated with the compound co-treated with 4-(5-benzo(1,3)dioxol-5-yl-4-pyridin-2-yl-1H-imidazol-2-yl)benzamide] results in decreased expression of SRCIN1 mRNA (PMID 27188386)
- [NOG protein co-treated with Valproic Acid co-treated with the compound co-treated with 4-(5-benzo(1,3)dioxol-5-yl-4-pyridin-2-yl-1H-imidazol-2-yl)benzamide] results in decreased expression of SRC mRNA (PMID 27188386)
- [NOG protein co-treated with Valproic Acid co-treated with the compound co-treated with 4-(5-benzo(1,3)dioxol-5-yl-4-pyridin-2-yl-1H-imidazol-2-yl)benzamide] results in decreased expression of SREK1IP1 mRNA (PMID 27188386)
- [NOG protein co-treated with Valproic Acid co-treated with the compound co-treated with 4-(5-benzo(1,3)dioxol-5-yl-4-pyridin-2-yl-1H-imidazol-2-yl)benzamide] results in decreased expression of SREK1 mRNA (PMID 27188386)
- [NOG protein co-treated with Valproic Acid co-treated with the compound co-treated with 4-(5-benzo(1,3)dioxol-5-yl-4-pyridin-2-yl-1H-imidazol-2-yl)benzamide] results in decreased expression of SRSF11 mRNA (PMID 27188386)
- [NOG protein co-treated with Valproic Acid co-treated with the compound co-treated with 4-(5-benzo(1,3)dioxol-5-yl-4-pyridin-2-yl-1H-imidazol-2-yl)benzamide] results in decreased expression of SRSF12 mRNA (PMID 27188386)
- [NOG protein co-treated with Valproic Acid co-treated with the compound co-treated with 4-(5-benzo(1,3)dioxol-5-yl-4-pyridin-2-yl-1H-imidazol-2-yl)benzamide] results in decreased expression of SRSF5 mRNA (PMID 27188386)
- [NOG protein co-treated with Valproic Acid co-treated with the compound co-treated with 4-(5-benzo(1,3)dioxol-5-yl-4-pyridin-2-yl-1H-imidazol-2-yl)benzamide] results in decreased expression of SSX2IP mRNA (PMID 27188386)
- [NOG protein co-treated with Valproic Acid co-treated with the compound co-treated with 4-(5-benzo(1,3)dioxol-5-yl-4-pyridin-2-yl-1H-imidazol-2-yl)benzamide] results in decreased expression of ST3GAL3 mRNA (PMID 27188386)
- [NOG protein co-treated with Valproic Acid co-treated with the compound co-treated with 4-(5-benzo(1,3)dioxol-5-yl-4-pyridin-2-yl-1H-imidazol-2-yl)benzamide] results in decreased expression of ST6GALNAC5 mRNA (PMID 27188386)
- [NOG protein co-treated with Valproic Acid co-treated with the compound co-treated with 4-(5-benzo(1,3)dioxol-5-yl-4-pyridin-2-yl-1H-imidazol-2-yl)benzamide] results in decreased expression of ST7L mRNA (PMID 27188386)
- [NOG protein co-treated with Valproic Acid co-treated with the compound co-treated with 4-(5-benzo(1,3)dioxol-5-yl-4-pyridin-2-yl-1H-imidazol-2-yl)benzamide] results in decreased expression of ST8SIA2 mRNA (PMID 27188386)
- [NOG protein co-treated with Valproic Acid co-treated with the compound co-treated with 4-(5-benzo(1,3)dioxol-5-yl-4-pyridin-2-yl-1H-imidazol-2-yl)benzamide] results in decreased expression of STAG3L4 mRNA (PMID 27188386)
- [NOG protein co-treated with Valproic Acid co-treated with the compound co-treated with 4-(5-benzo(1,3)dioxol-5-yl-4-pyridin-2-yl-1H-imidazol-2-yl)benzamide] results in decreased expression of STAG3 mRNA (PMID 27188386)
- [NOG protein co-treated with Valproic Acid co-treated with the compound co-treated with 4-(5-benzo(1,3)dioxol-5-yl-4-pyridin-2-yl-1H-imidazol-2-yl)benzamide] results in decreased expression of STAMBPL1 mRNA (PMID 27188386)
- [NOG protein co-treated with Valproic Acid co-treated with the compound co-treated with 4-(5-benzo(1,3)dioxol-5-yl-4-pyridin-2-yl-1H-imidazol-2-yl)benzamide] results in decreased expression of STAT4 mRNA (PMID 27188386)
- [NOG protein co-treated with Valproic Acid co-treated with the compound co-treated with 4-(5-benzo(1,3)dioxol-5-yl-4-pyridin-2-yl-1H-imidazol-2-yl)benzamide] results in decreased expression of STAT5B mRNA (PMID 27188386)
- [NOG protein co-treated with Valproic Acid co-treated with the compound co-treated with 4-(5-benzo(1,3)dioxol-5-yl-4-pyridin-2-yl-1H-imidazol-2-yl)benzamide] results in decreased expression of STK32A mRNA (PMID 27188386)
- [NOG protein co-treated with Valproic Acid co-treated with the compound co-treated with 4-(5-benzo(1,3)dioxol-5-yl-4-pyridin-2-yl-1H-imidazol-2-yl)benzamide] results in decreased expression of STK38 mRNA (PMID 27188386)
- [NOG protein co-treated with Valproic Acid co-treated with the compound co-treated with 4-(5-benzo(1,3)dioxol-5-yl-4-pyridin-2-yl-1H-imidazol-2-yl)benzamide] results in decreased expression of STN1 mRNA (PMID 27188386)
- [NOG protein co-treated with Valproic Acid co-treated with the compound co-treated with 4-(5-benzo(1,3)dioxol-5-yl-4-pyridin-2-yl-1H-imidazol-2-yl)benzamide] results in decreased expression of STON1 mRNA (PMID 27188386)
- [NOG protein co-treated with Valproic Acid co-treated with the compound co-treated with 4-(5-benzo(1,3)dioxol-5-yl-4-pyridin-2-yl-1H-imidazol-2-yl)benzamide] results in decreased expression of STOX1 mRNA (PMID 27188386)
- [NOG protein co-treated with Valproic Acid co-treated with the compound co-treated with 4-(5-benzo(1,3)dioxol-5-yl-4-pyridin-2-yl-1H-imidazol-2-yl)benzamide] results in decreased expression of STRIP2 mRNA (PMID 27188386)
- [NOG protein co-treated with Valproic Acid co-treated with the compound co-treated with 4-(5-benzo(1,3)dioxol-5-yl-4-pyridin-2-yl-1H-imidazol-2-yl)benzamide] results in decreased expression of SUCLG2 mRNA (PMID 27188386)
- [NOG protein co-treated with Valproic Acid co-treated with the compound co-treated with 4-(5-benzo(1,3)dioxol-5-yl-4-pyridin-2-yl-1H-imidazol-2-yl)benzamide] results in decreased expression of SUGP2 mRNA (PMID 27188386)
- [NOG protein co-treated with Valproic Acid co-treated with the compound co-treated with 4-(5-benzo(1,3)dioxol-5-yl-4-pyridin-2-yl-1H-imidazol-2-yl)benzamide] results in decreased expression of SULF1 mRNA (PMID 27188386)
- [NOG protein co-treated with Valproic Acid co-treated with the compound co-treated with 4-(5-benzo(1,3)dioxol-5-yl-4-pyridin-2-yl-1H-imidazol-2-yl)benzamide] results in decreased expression of SUMO3 mRNA (PMID 27188386)
- [NOG protein co-treated with Valproic Acid co-treated with the compound co-treated with 4-(5-benzo(1,3)dioxol-5-yl-4-pyridin-2-yl-1H-imidazol-2-yl)benzamide] results in decreased expression of SYCE2 mRNA (PMID 27188386)
- [NOG protein co-treated with Valproic Acid co-treated with the compound co-treated with 4-(5-benzo(1,3)dioxol-5-yl-4-pyridin-2-yl-1H-imidazol-2-yl)benzamide] results in decreased expression of SYDE1 mRNA (PMID 27188386)
- [NOG protein co-treated with Valproic Acid co-treated with the compound co-treated with 4-(5-benzo(1,3)dioxol-5-yl-4-pyridin-2-yl-1H-imidazol-2-yl)benzamide] results in decreased expression of SYNC mRNA (PMID 27188386)
- [NOG protein co-treated with Valproic Acid co-treated with the compound co-treated with 4-(5-benzo(1,3)dioxol-5-yl-4-pyridin-2-yl-1H-imidazol-2-yl)benzamide] results in decreased expression of SYNGAP1 mRNA (PMID 27188386)
- [NOG protein co-treated with Valproic Acid co-treated with the compound co-treated with 4-(5-benzo(1,3)dioxol-5-yl-4-pyridin-2-yl-1H-imidazol-2-yl)benzamide] results in decreased expression of SYT11 mRNA (PMID 27188386)

Compound: dorsomorphin (MeSH C516138)
